# Bradycardia
Organism: Homo sapiens
Source: DisGeNet, disease

Members (26):
ADORA1, AGT, CACNA1D, CHRM2, CRH, CYP1A1, CYP2D6, DRD2, EDN1, EDN2, EDN3, GCG, GNAI2, GNRH1, HTR1A, KNG1, LHB, NISCH, NTS, PDYN, POMC, PRL, TAC1, TACR1, TRH, UTS2